EC 4.2.1.129: squalene-hopanol cyclase (BRENDA)
Reaction: hopan-22-ol = squalene + H2O
Class: Lyases > Carbon-oxygen lyases > Hydro-lyases
Synonyms: SHC, squalene-hopene cyclase
KEGG pathways: Biosynthesis of secondary metabolites; Sesquiterpenoid and triterpenoid biosynthesis
MetaCyc pathways: diploterol biosynthesis; hopanoid biosynthesis (bacteria)

Sato, T.; Kouda, M.; Hoshino, T. Site-directed mutagenesis experiments on the putative deprotonation site of squalene-hopene cyclase from Alicyclobacillus acidocaldarius (2004), Biosci. Biotechnol. Biochem., 68, 728-738.
Organisms: Alicyclobacillus acidocaldarius
Substrates and products: hopan-22-ol -> squalene + H2O
KM: 0.0162 mM for squalene (pH 6.0, 45°C, wild-type enzyme); 0.0167 mM for squalene (pH 6.0, 45°C, mutant T41A); 0.0169 mM for squalene (pH 6.0, 45°C, mutant W133A); 0.0189 mM for squalene (pH 6.0, 45°C, mutant E93A); 0.0213 mM for squalene (pH 6.0, 45°C, mutant E45A); 0.0255 mM for squalene (pH 6.0, 45°C, mutant R127Q); 0.0816 mM for squalene (pH 6.0, 45°C, mutant F434A); 0.0955 mM for squalene (pH 6.0, 45°C, mutant F437A); 0.102 mM for squalene (pH 6.0, 45°C, mutant Q262A); 0.156 mM for squalene (pH 6.0, 45°C, mutant Q262G); 0.185 mM for squalene (pH 6.0, 45°C, mutant P263A); 0.197 mM for squalene (pH 6.0, 45°C, mutant Y267A); 0.237 mM for squalene (pH 6.0, 45°C, mutant P263G)
kcat: 0.15 s-1 for squalene (pH 6.0, 45°C, mutant F434A); 0.163 s-1 for squalene (pH 6.0, 45°C, mutant T41A); 0.163 s-1 for squalene (pH 6.0, 45°C, wild-type enzyme); 0.17 s-1 for squalene (pH 6.0, 45°C, mutant E93A); 0.19 s-1 for squalene (pH 6.0, 45°C, mutant W133A); 0.21 s-1 for squalene (pH 6.0, 45°C, mutant R127Q); 0.21 s-1 for squalene (pH 6.0, 45°C, mutant Y267A); 0.22 s-1 for squalene (pH 6.0, 45°C, mutant E45A); 0.49 s-1 for squalene (pH 6.0, 45°C, mutant F437A); 2.03 s-1 for squalene (pH 6.0, 45°C, mutant Q262A); 3.78 s-1 for squalene (pH 6.0, 45°C, mutant P263A); 3.86 s-1 for squalene (pH 6.0, 45°C, mutant P263G); 4.4 s-1 for squalene (pH 6.0, 45°C, mutant Q262G)
kcat/KM: 1.07 mM-1 s-1 for squalene (pH 6.0, 45°C, mutant Y267A); 1.84 mM-1 s-1 for squalene (pH 6.0, 45°C, mutant F434A); 5.13 mM-1 s-1 for squalene (pH 6.0, 45°C, mutant F437A); 8.24 mM-1 s-1 for squalene (pH 6.0, 45°C, mutant R127Q); 8.99 mM-1 s-1 for squalene (pH 6.0, 45°C, mutant E93A); 9.8 mM-1 s-1 for squalene (pH 6.0, 45°C, mutant T41A); 10.06 mM-1 s-1 for squalene (pH 6.0, 45°C, wild-type enzyme); 11.2 mM-1 s-1 for squalene (pH 6.0, 45°C, mutant W133A); 16.3 mM-1 s-1 for squalene (pH 6.0, 45°C, mutant P263G); 19.9 mM-1 s-1 for squalene (pH 6.0, 45°C, mutant Q262A); 20.4 mM-1 s-1 for squalene (pH 6.0, 45°C, mutant E45A); 20.43 mM-1 s-1 for squalene (pH 6.0, 45°C, mutant P263A); 28.2 mM-1 s-1 for squalene (pH 6.0, 45°C, mutant Q262G)
Variants: E45A (production of hop-22(29)-ene is less throughout the entire temperature range than that by the wild-type. Hop-21(22)ene is not produced); E93A (production of hop-22(29)-ene is less throughout the entire temperature range than that by the wild-type. Hop-21(22)ene is not produced); F434A (production of hop-22(29)-ene is decreased, production of hopanol is markedly increased at lower temperatures); F437A (production of hop-22(29)-ene is decreased, production of hopanol is markedly increased at lower temperatures); G262A (the mutant produces hopanol as the main product instead of hop-22(29)-ene. The mutant also produces hop-21(22)ene); P263A (the mutant produces hopanol as the main product instead of hop-22(29)-ene. The mutant also produces hop-21(22)ene); P263G (the mutant produces hopanol as the main product instead of hop-22(29)-ene. The mutant also produces hop-21(22)ene); Q262G (the mutant produces hopanol as the main product instead of hop-22(29)-ene. The mutant also produces hop-21(22)ene); R127Q (production of hop-22(29)-ene is less throughout the entire temperature range than that by the wild-type. Hop-21(22)ene is not produced); T41A (production of hop-22(29)-ene is less throughout the entire temperature range than that by the wild-type. Hop-21(22)ene is not produced); W133A (production of hop-22(29)-ene is less throughout the entire temperature range than that by the wild-type. Hop-21(22)ene is not produced); Y267A (production of hop-22(29)-ene is decreased, production of hopanol is markedly increased at lower temperatures)
pH optimum: 6 (assay at)
Temperature optimum: 35-50 °C (mutant Q262G); 45 °C (mutant F437A); 45-55 °C (mutant Q262A); 50 °C (mutant P263G, mutant P263A, mutant E45A, mutant R127Q); 50-60 °C (mutant Y267A); 55 °C (mutant E93A, mutant W133A); 60 °C (wild-type, mutant T41A, mutant F434A)
Names used: squalene-hopene cyclase (ambiguous)

Hoshino, T.; Nakano, S.; Kondo, T.; Sato, T.; Miyoshi, A. Squalene-hopene cyclase: final deprotonation reaction, conformational analysis for the cyclization of (3R,S)-2,3-oxidosqualene and further evidence for the requirement of an isopropylidene moiety both for initiation of the polycyclization cascade and for the formation of the 5-membered E-ring (2004), Org. Biomol. Chem., 2, 1456-1470.
Organisms: Alicyclobacillus acidocaldarius
Natural substrates and products: hopan-22-ol -> squalene + H2O
Substrates and products: hopan-22-ol -> squalene + H2O (squalenehopene cyclase from prokaryotes catalyses the conversion of the acyclic molecule of squalene into the pentacyclic triterpenes of hopene and hopanol in the the ratio 5:1. The polycyclization of squalene to hopene consists of sequential ring-forming reaction steps. The polycyclization cascade is initiated by the electrophilic attack of the acidic proton, donated by the DXDD motif, to one of the two terminal double bonds. The polycyclization reaction is quenched by proton elimination from the alternative terminal methyl group of squalene. Based on the X-ray analysis of Alicyclobacilus acidocaldarius, the catalytic base responsible for the deprotonation reaction has been suggested to be a water molecule (named a front water), the polarization of which is enhanced by other waters (named back waters) that construct the hydrogen-bonding network by a combination of seven residues T41, E45, E93, R127, Q262, W133 and Y267. The front water thus polarized can store the proton generated from either Me-29 or Me-30 of hopanyl cation to form hopene, but hopanol is produced if the front water adds as hydroxyl to the C-22 cation of the A-ring instead of accepting the proton)
Variants: P263A (the mutation results in a greatly enhanced production of hopanol along with the decreased formation of hopene. A high production of hopanol would be explained as follows. The point mutations could give rise to the perturbation around the front water. This disordered front water cannot correctly act as the catalytic base for the deprotonation reaction to form hopene, and in turn could be placed near to the final hopanyl cation, leading to a high production of hopanol without forming hopene); P263G (the mutation results in a greatly enhanced production of hopanol along with the decreased formation of hopene. A high production of hopanol would be explained as follows. The point mutations could give rise to the perturbation around the front water. This disordered front water cannot correctly act as the catalytic base for the deprotonation reaction to form hopene, and in turn could be placed near to the final hopanyl cation, leading to a high production of hopanol without forming hopene); Q262A (the mutation results in a greatly enhanced production of hopanol along with the decreased formation of hopene. A high production of hopanol would be explained as follows. The point mutations could give rise to the perturbation around the front water. This disordered front water cannot correctly act as the catalytic base for the deprotonation reaction to form hopene, and in turn could be placed near to the final hopanyl cation, leading to a high production of hopanol without forming hopene); Q262G (the mutation results in a greatly enhanced production of hopanol along with the decreased formation of hopene. A high production of hopanol would be explained as follows. The point mutations could give rise to the perturbation around the front water. This disordered front water cannot correctly act as the catalytic base for the deprotonation reaction to form hopene, and in turn could be placed near to the final hopanyl cation, leading to a high production of hopanol without forming hopene)
Names used: squalene-hopene cyclase (ambiguous)

Siedenburg, G.; Jendrossek, D. Squalene-hopene cyclases (2011), Appl. Environ. Microbiol., 77, 3905-3915.
Organisms: Alicyclobacillus acidocaldarius, Bradyrhizobium japonicum, Zymomonas mobilis, Methylococcus capsulatus, no activity in Escherichia coli, Rhodopseudomonas palustris, Streptomyces peucetius, Tetrahymena thermophila
Protein: shc (P33247) (formerly Bacillus acidocaldarius, gene shc) [Alicyclobacillus acidocaldarius]; gene shc or hpnF [Bradyrhizobium japonicum, Zymomonas mobilis]
Reaction and mechanism: hopan-22-ol = squalene + H2O (overall mechanism of the polycyclization reaction of SHCs and structures of squalene cyclization products, overview) [Bradyrhizobium japonicum, Rhodopseudomonas palustris, Streptomyces peucetius, Zymomonas mobilis, Methylococcus capsulatus, Tetrahymena thermophila, Alicyclobacillus acidocaldarius]
Natural substrates and products: product pattern of alternative substrates, overview [Alicyclobacillus acidocaldarius]; squalene + H2O -> hopan-22-ol [Bradyrhizobium japonicum, Rhodopseudomonas palustris, Streptomyces peucetius, Zymomonas mobilis, Methylococcus capsulatus, Tetrahymena thermophila, Alicyclobacillus acidocaldarius]
Substrates and products: substrate specificity, overview [Alicyclobacillus acidocaldarius]
Inhibitors (-): 3-[(3-cholamidopropyl)dimethylammonio]-1-propanesulfonate (i.e. CHAPS, almost complete inhibition) [Methylococcus capsulatus]; different glucopyranosides inhibit this enzyme more or less completely; no inhibition by Triton X-100 and Tween 80 [Methylococcus capsulatus]; the enzyme is inhibited by detergents [Rhodopseudomonas palustris]; sodium-taurodeoxycholate (almost complete inhibition) [Methylococcus capsulatus]
KM: 0.003-0.016 mM for squalene (pH 6.0, 60°C) [Alicyclobacillus acidocaldarius]; 0.018 mM for squalene (pH 7.0, 30°C) [Tetrahymena thermophila]
Function: evolution (enzyme distribution in the different taxa, overview) [Bradyrhizobium japonicum, Rhodopseudomonas palustris, Streptomyces peucetius, Zymomonas mobilis, Methylococcus capsulatus, Tetrahymena thermophila, Alicyclobacillus acidocaldarius]; metabolism (the enzyme converts squalene to hopanol, EC 4.2.1.129 as well as to tetrahymanol, EC 4.2.1.123, but not to hopene, EC 5.4.99.17, pathway overview) [Tetrahymena thermophila]; metabolism (the enzyme converts squalene to hopanol, EC 4.2.1.129, and to hopene, EC 5.4.99.17, but not to tetrahymanol, EC 4.2.1.123, pathway overview) [Alicyclobacillus acidocaldarius]; metabolism (the enzyme converts squalene to hopanol, EC 4.2.1.129, but not to tetrahymanol, EC 4.2.1.123, and not to hopene, EC 5.4.99.17, pathway overview) [Methylococcus capsulatus]; metabolism (the enzyme converts squalene to hopanol, EC 4.2.1.129, but not to tetrahymanol, EC 4.2.1.123, pathway overview) [Rhodopseudomonas palustris]; metabolism (the enzyme converts squalene to hopanol, pathway overview) [Streptomyces peucetius, Zymomonas mobilis]; metabolism (the enzyme converts squalene to tetrahymanol, EC 4.2.1.123, to hopene, EC 5.4.99.17, and to hopanol, EC 4.2.1.129, pathway overview) [Bradyrhizobium japonicum]; structure-function relationships of SHCs, active site structure, overview [Bradyrhizobium japonicum, Rhodopseudomonas palustris, Streptomyces peucetius, Zymomonas mobilis, Methylococcus capsulatus, Tetrahymena thermophila]; structure-function relationships of SHCs, active site structure, overview. A protruding part in the center of the nonpolar region contains a lipophilic channel and directs the substrate to the active-site cavity inside the protein. The channel and cavity are separated by a narrow constriction buildup of four amino acids, D376, F166, C435, and F434, that appear to block access to the active site. Residues C435 and F434 are part of a loop that seems to be flexible enough to permit passage of the substrate and the product [Alicyclobacillus acidocaldarius]
Localisation: membrane [Rhodopseudomonas palustris, Methylococcus capsulatus]; plasma membrane (SHC in vivo is a membrane-associated protein and can be solubilized from cell extracts by nonionic detergents, such as Triton X-100 or octylthioglucopyranoside. The enzyme is attached to the inner side of the cytoplasmic membrane by interactions of hydrophobic residues with the phospholipids. The membrane-binding part of the enzyme is a nonpolar region that is encircled by positive-charged amino acids enforcing the anchoring of the enzyme to the negatively charged surface of the phospholipid membrane) [Alicyclobacillus acidocaldarius]
Variants: C435S/D374I/D374V/H451F (site-directed mutagenesis, inactive mutant) [Alicyclobacillus acidocaldarius]; D376E (site-directed mutagenesis, inactive mutant) [Alicyclobacillus acidocaldarius]; D377C/D377N/Y612A (site-directed mutagenesis, the mutant shows an altered product pattern compared to the wild-type enzyme, overview) [Alicyclobacillus acidocaldarius]; D377E/D376Q/D376R/D377R/E45K/W406V/W417A/D377C (site-directed mutagenesis, inactive mutant) [Alicyclobacillus acidocaldarius]; F365A (site-directed mutagenesis, the mutant shows an altered product pattern compared to the wild-type enzyme, overview) [Alicyclobacillus acidocaldarius]; F601A (site-directed mutagenesis, the mutant shows an altered product pattern compared to the wild-type enzyme, overview) [Alicyclobacillus acidocaldarius]; F605A (site-directed mutagenesis, the mutant shows an altered product pattern compared to the wild-type enzyme, overview) [Alicyclobacillus acidocaldarius]; I261A (site-directed mutagenesis, the mutant shows an altered product pattern compared to the wild-type enzyme, overview) [Alicyclobacillus acidocaldarius]; Q262G/Q262A/P263G/P263A (site-directed mutagenesis, the mutant shows an altered product pattern compared to the wild-type enzyme, overview) [Alicyclobacillus acidocaldarius]; V380E (site-directed mutagenesis, inactive mutant) [Alicyclobacillus acidocaldarius]; V381A/D376C (site-directed mutagenesis, inactive mutant) [Alicyclobacillus acidocaldarius]; W169F/W169H/W489A/F605K (site-directed mutagenesis, the mutant shows an altered product pattern compared to the wild-type enzyme, overview) [Alicyclobacillus acidocaldarius]; Y420A (site-directed mutagenesis, the mutant shows an altered product pattern compared to the wild-type enzyme, overview) [Alicyclobacillus acidocaldarius]; Y606A/W23V/W495V/W522V/W533A/W591L/W78S/E35Q/E197Q/D530N/T378A (site-directed mutagenesis, the mutant shows the same product pattern and activity as the wild-type) [Alicyclobacillus acidocaldarius]; Y609A/Y612A/L607K (site-directed mutagenesis, the mutant shows an altered product pattern compared to the wild-type enzyme, overview) [Alicyclobacillus acidocaldarius]; Y609F (site-directed mutagenesis, the mutant shows an altered product pattern compared to the wild-type enzyme, overview) [Alicyclobacillus acidocaldarius]; Y609F (site-directed mutagenesis, the mutant shows an altered product pattern compared to the wild-type enzyme, overview. The phenotype of Y609F mutein is contrarily described in two publications) [Alicyclobacillus acidocaldarius]; Y612F/D376E/D376G/D377E/D377G/D377Q/E45A/E45D/F365W/T41A/E93A/R127Q/W133A/Y267A/F434A/F437A/W258L/D350N/D421N/D442N/H451R/D447N/D377N/D313N/E535Q/D374E (site-directed mutagenesis, the mutant shows the same product pattern as the wild-type with less enzyme activity) [Alicyclobacillus acidocaldarius]
Subunits: x * 71600, about, sequence calculation [Tetrahymena thermophila]; x * 72300, about, sequence calculation [Rhodopseudomonas palustris]; x * 74100, about, sequence calculation [Streptomyces peucetius, Zymomonas mobilis, Methylococcus capsulatus]; x * 76300, about, sequence calculation [Bradyrhizobium japonicum]; homodimer (2 * 71600, about, sequence calculation) [Alicyclobacillus acidocaldarius]; each subunit consists of alpha-helical domains that build up a dumbbell-shaped structure. The first domain consists of a regular (alpha/alpha)6 barrel structure, whereas the second domain shows an alpha-barrel structure in a less periodic manner [Alicyclobacillus acidocaldarius]
Molecular weight: 71600 Da (2 * 71600, about, sequence calculation) [Alicyclobacillus acidocaldarius]; 71600 Da (x * 71600, about, sequence calculation) [Tetrahymena thermophila]; 72300 Da (x * 72300, about, sequence calculation) [Rhodopseudomonas palustris]; 74100 Da (x * 74100, about, sequence calculation) [Streptomyces peucetius, Zymomonas mobilis, Methylococcus capsulatus]; 76300 Da (x * 76300, about, sequence calculation) [Bradyrhizobium japonicum]
pH optimum: 6 [Zymomonas mobilis, Alicyclobacillus acidocaldarius]; 6.5 [Bradyrhizobium japonicum, Rhodopseudomonas palustris]; 6.8 [Streptomyces peucetius, Methylococcus capsulatus]; 7 [Tetrahymena thermophila]
pH range: 5-8 (activity range) [Rhodopseudomonas palustris]
Temperature optimum: 28 °C [Bradyrhizobium japonicum]; 30 °C [Rhodopseudomonas palustris, Zymomonas mobilis, Tetrahymena thermophila]; 35 °C [Streptomyces peucetius]; 40 °C [Methylococcus capsulatus]; 60 °C [Alicyclobacillus acidocaldarius]
Cloning: gene shc or hpnF, part of a gene cluster containing four open reading frames, hpnCDEF [Bradyrhizobium japonicum]; gene shc or hpnF, part of a gene cluster containing six open reading frames, hpnABCDEF [Zymomonas mobilis]; gene shc, DNA and amino acid sequence determination, expression in Escherichia coli [Alicyclobacillus acidocaldarius]
Purification: native and/or recombinant enzyme, SHC in vivo is a membrane-associated protein and can be solubilized from cell extracts by nonionic detergents, such as Triton X-100 or octylthioglucopyranoside [Alicyclobacillus acidocaldarius]; the native enzyme can be solubilized from membranes by Triton X-100 and Tween 80 without loss of activity, but ionic detergents, such as 3-[(3-cholamidopropyl)dimethylammonio]-1-propanesulfonate (CHAPS), sodium-taurodeoxycolate, and different glucopyranosides, inhibit this enzyme more or less completely [Methylococcus capsulatus]
Names used: SHC [Bradyrhizobium japonicum, Rhodopseudomonas palustris, Streptomyces peucetius, Zymomonas mobilis, Methylococcus capsulatus, Tetrahymena thermophila, Alicyclobacillus acidocaldarius]; squalene-hopene cyclase [Bradyrhizobium japonicum, Rhodopseudomonas palustris, Streptomyces peucetius, Zymomonas mobilis, Methylococcus capsulatus, Tetrahymena thermophila, Alicyclobacillus acidocaldarius]